squalene methyltransferase
KEGG ortholog K21541
Symbol: TMT-1_2
EC: 2.1.1.262

## Functional classification
- KEGG Orthology (KO) > Not Included in Pathway or Brite > Unclassified: metabolism > Enzymes with EC numbers
- Enzymes > 2. Transferases > 2.1  Transferring one-carbon groups > 2.1.1  Methyltransferases > 2.1.1.262  squalene methyltransferase

## References
- Niehaus TD et al. Functional identification of triterpene methyltransferases from Botryococcus braunii race B. J Biol Chem 287:8163-73 (2012) PMID:22241476
